# CNGC6
Organism: Arabidopsis thaliana
Protein name: Probable cyclic nucleotide-gated ion channel 6

Ligands in cell-cell communication lists:
PAP3 (Purple acid phosphatase 3): listed by PlantPhoneDB; from IntAct; from BIOGRID